MNXR117311: 3,3',5,5'-tetraiodothyronamine 5-deiodinase

Reaction: iodide + 3,3',5'-triiodothyronamine + Acceptor = a reduced two electron carrier + 3,3',5,5'-tetraiodothyronamine
Not balanced or not checked.

The same reaction in each source database:
- MetaCyc RXN-12044: 3,3',5,5'-tetraiodothyronamine + a reduced two electron carrier => 3,3',5'-triiodothyronamine + an oxidized electron carrier + iodide + H+
- ModelSEED rxn22345 (3,3',5,5'-tetraiodothyronamine 5-deiodinase; RXN-12044.c): 3,3',5,5'-tetraiodothyronamine + Donor-H2 = H+ + I- + Acceptor + 3,3',5'-triiodothyronamine
- ModelSEED rxn22346 (3,3',5,5'-tetraiodothyronamine 5-deiodinase; RXN-12044.e): 3,3',5,5'-tetraiodothyronamine + Donor-H2 = H+ + I- + Acceptor + 3,3',5'-triiodothyronamine
